Organism: Rhodospirillum rubrum (strain ATCC 11170 / ATH 1.1.1 / DSM 467 / LMG 4362 / NCIMB 8255 / S1)

Sub-pathway: D-alanine from L-alanine
Step 1 of 1: Alanine racemase, gene alr (Rru_A0409), UniProt Q2RXD1, EC 5.1.1.1
  L-alanine = D-alanine [RHEA:20249]
  Cofactors: pyridoxal 5'-phosphate
  Function: Catalyzes the interconversion of L-alanine and D-alanine. May also act on other amino acids.
  Evidence for the pathway: by sequence model

Pathway: D-alanine biosynthesis (amino-acid biosynthesis) in Rhodospirillum rubrum (strain ATCC 11170 / ATH 1.1.1 / DSM 467 / LMG 4362 / NCIMB 8255 / S1).
